Organism: Homo sapiens

Receptors in cell-cell communication lists:
1. VSIR (V-type immunoglobulin domain-containing suppressor of T-cell activation): listed by ConnectomeDB2025, ICELLNET v2, LIANA consensus, NicheNet v2, connectomeDB2020; plasma membrane ligand; PMID 30220083
2. CLEC2L (C-type lectin domain family 2 member L): listed by Cellinker (via LIANA), NicheNet v2
3. EPGN (Epigen): listed by Cellinker (via LIANA)
4. TMEM190 (Transmembrane protein 190): listed by NicheNet v2

Ligand: IGSF11
Protein name: Immunoglobulin superfamily member 11